S-adenosyl-L-methionine:ethanolamine-phosphate N-methyltransferase
KEGG reaction R02037

[Equation]
S-Adenosyl-L-methionine + Ethanolamine phosphate <=> S-Adenosyl-L-homocysteine + N-Methylethanolamine phosphate

[Compounds]
- S-Adenosyl-L-methionine (C00019, C15H22N6O5S)
- S-Adenosyl-L-homocysteine (C00021, C14H20N6O5S)
- Ethanolamine phosphate (C00346, C2H8NO4P)
- N-Methylethanolamine phosphate (C01210, C3H10NO4P)

[Substrate-product pairs]
- S-Adenosyl-L-methionine / S-Adenosyl-L-homocysteine (RC00003)
- Ethanolamine phosphate / N-Methylethanolamine phosphate (RC00060)

[Pathways]
- Glycerophospholipid metabolism (map00564)

[Enzymes]
- phosphoethanolamine N-methyltransferase (EC 2.1.1.103)

[Orthologs]
- phosphoethanolamine N-methyltransferase (NMT, K05929): Arabidopsis PMEAMT, AT1G73600, XPL1

[Cross-references]
- RHEA: 20368
